Reaction catalysed:
- L-glutamine + ATP + H2O = N(5)-phospho-L-glutamine + AMP + phosphate + 2 H(+)
Rhea reactions: L-glutamine + ATP + H2O = N(5)-phospho-L-glutamine + AMP + phosphate + 2 H(+) (RHEA:55580)
Pathways recorded on its proteins:
- Capsule biogenesis; capsule polysaccharide biosynthesis (1)

Swiss-Prot proteins (1 in 1 organisms):
- Campylobacter jejuni subsp. jejuni serotype O:2 (strain ATCC 700819 / NCTC 11168): Cj1418c (Q0P8J6)

This is EC 2.7.3.13, glutamine kinase.
Class: Transferases (EC 2.-.-.-) > Transferring phosphorus-containing groups (EC 2.7.-.-) > Phosphotransferases with a nitrogenous group as acceptor (EC 2.7.3.-)
Comments:
- The enzyme, characterized from the bacterium Campylobacter jejuni, is involved in formation of a unique O-methyl phosphoramidate modification on specific sugar residues within the bacterium's capsular polysaccharides.
